Pathway figure: Scheme depicting the biogenesis of different classes of EVs
Paper: Extracellular Vesicles and Their Roles in Cancer Progression. Wen-Hsuan Chang, et al. Methods Mol Biol. ;2174:143-170. PMC8008708, F2
Candidate Homo sapiens genes, from OCR of the figure and alias matching: RAB35, RHOA, EGFR, ARF6
Candidate Mus musculus genes, from OCR of the figure and alias matching: Rab35, Rab7, Rhoa, Egfr, Arf6

Caption: Scheme depicting the biogenesis of different classes of EVs. Exosomes originate from the endolysosomal pathway. The plasma membrane invaginates to form early endosomes in a RAB5-dependent manner. The endosomes are further trafficked and processed by ESCRTs, RAB7, tetraspanins, and nSMase 2 to generate multivesicular bodies (MVBs) containing intraluminal vesicles (ILVs). The MVBs are either trafficked by RAB7 to lysosomes and degraded, or directed to the plasma membrane by RAB27, RAB11, or RAB35. The MVBs then fuse with the plasma membrane and their contents are released. Microvesicles are formed as an outcome of an outward budding and fission from the plasma membrane. This process is mediated by RHOA or ARF6 signaling events that regulate cytoskeletal remodeling. Exomeres and nonvesicle fractions are considered as unique forms of non-membrane enclosed structures that are copurified with exosomes. The mechanisms underlying their formation are still unknown
